MNXR185152: 5-hydroxydodecatetraenal 1-aminotransferase

Reaction: L-alanine + octanal = pyruvate + octylamine
Mass and charge balanced.
Compounds:
- L-alanine (MNXM1105732; chebi:57972), C3H7NO2, charge 0, SMILES C[C@H]([NH3+])C(=O)[O-]
- octanal (MNXM2705; chebi:17935), C8H16O, charge 0, SMILES CCCCCCCC=O
- pyruvate (MNXM23; chebi:15361), C3H3O3, charge -1, SMILES CC(=O)C(=O)[O-]
- octylamine (MNXM65381; chebi:195453), C8H20N, charge 1, SMILES CCCCCCCC[NH3+]
EC numbers: 2.6.1.115 (5-hydroxydodecatetraenal 1-aminotransferase)

The same reaction in each source database:
- MetaCyc RXN-18664: octan-1-amine + pyruvate <=> 1-octanal + L-alanine
- ModelSEED rxn43439: Pyruvate + Octylamine = L-Alanine + 1-Octanal
